MNXR206283: reaction in the MetaNetX namespace

Reaction: 1-Palmitoylglycerophosphocholine (MNXM1107743) + R total 2 position (MNXM1563867) = Phosphatidylcholine (MNXM1564056) + H2O (WATER)
Not balanced or not checked.
Compounds:
- 1-Palmitoylglycerophosphocholine (MNXM1107743; keggC:C04102), C24H51NO7P, charge 1, SMILES CCCCCCCCCCCCCCCC(=O)OCC(O)COP(=O)(O)OCC[N+](C)(C)C
- R total 2 position (MNXM1563867; vmhM:Rtotal2), CO2*, charge -1, SMILES [*]C(=O)[O-]
- Phosphatidylcholine (MNXM1564056; vmhM:pchol_hs), C10H18NO8P*2, charge 0, SMILES [*]C(=O)OCC(COP(=O)([O-])OCC[N+](C)(C)C)OC([*])=O
- H2O (WATER; mnx:WATER), H2O, charge 0, SMILES [H]O[H]

The same reaction in each source database:
- VMH PCHOLPALM_HSPLA2: Water + Phosphatidylcholine => h + R total 2 position + 1-Palmitoylglycerophosphocholine
